Organism: Salmonella enteritidis PT4 (strain P125109)

Sub-pathway: sulfite from sulfate
Step 1 of 3: Sulfate adenylyltransferase subunit 2, gene cysD (SEN2774), UniProt B5QW23, EC 2.7.7.4
  sulfate + ATP + H(+) = adenosine 5'-phosphosulfate + diphosphate [RHEA:18133]
  Evidence for the pathway: by sequence model
Step 1 of 3: Sulfate adenylyltransferase subunit 1, gene cysN (SEN2773), UniProt B5QW22, EC 2.7.7.4
  sulfate + ATP + H(+) = adenosine 5'-phosphosulfate + diphosphate [RHEA:18133]
  Evidence for the pathway: by sequence model
Step 2 of 3: Adenylyl-sulfate kinase, gene cysC (SEN2772), UniProt B5QW21, EC 2.7.1.25
  adenosine 5'-phosphosulfate + ATP = 3'-phosphoadenylyl sulfate + ADP + H(+) [RHEA:24152]
  Evidence for the pathway: by sequence model
Step 3 of 3: Phosphoadenosine 5'-phosphosulfate reductase, gene cysH (SEN2785), UniProt B5QW34, EC 1.8.4.8
  [thioredoxin]-disulfide + sulfite + adenosine 3',5'-bisphosphate + 2 H(+) = [thioredoxin]-dithiol + 3'-phosphoadenylyl sulfate [RHEA:11724]
  Location: Cytoplasm
  Function: Catalyzes the formation of sulfite from phosphoadenosine 5'-phosphosulfate (PAPS) using thioredoxin as an electron donor.
  Evidence for the pathway: by sequence model

Sub-pathway: hydrogen sulfide from sulfite (NADPH route)
Step 1 of 1: Sulfite reductase [NADPH] hemoprotein beta-component, gene cysI (SEN2786), UniProt B5QW35, EC 1.8.1.2
  hydrogen sulfide + 3 NADP(+) + 3 H2O = sulfite + 3 NADPH + 4 H(+) [RHEA:13801]
  Cofactors: siroheme, [4Fe-4S] cluster
  Evidence for the pathway: by sequence model

Pathway: hydrogen sulfide biosynthesis (sulfur metabolism) in Salmonella enteritidis PT4 (strain P125109).
